MetaCyc pathway: L-lysine biosynthesis I

10 reactions in ModelSEED biochemistry, ordered through shared intermediates.

1. rxn00337 | ATP:L-aspartate 4-phosphotransferase | ATP + L-Aspartate <=> ADP + 4-Phospho-L-aspartate | EC 2.7.2.4; dG'0 4.6 +/- 0.0 kcal/mol (openTECR)
2. rxn01643 | L-Aspartate-4-semialdehyde:NADP+ oxidoreductase (phosphorylating) | NADP + Phosphate + L-Aspartate4-semialdehyde <=> NADPH + H+ + 4-Phospho-L-aspartate | EC 1.2.1.11; dG'0 -2.1 +/- 1.0 kcal/mol (openTECR)
3. rxn01644 | L-Aspartate-4-semialdehyde hydro-lyase (adding pyruvate and cyclizing) | Pyruvate + L-Aspartate4-semialdehyde => 2 H2O + H+ + Dihydrodipicolinate | EC 4.2.1.52
4. rxn01973 | N-Succinyl-LL-2,6-diaminoheptanedioate amidohydrolase | H2O + N-Succinyl-L-2,6-diaminopimelate <=> Succinate + LL-2,6-Diaminopimelate | EC 3.5.1.18
5. rxn01974 | LL-2,6-Diaminoheptanedioate 2-epimerase | LL-2,6-Diaminopimelate <=> meso-2,6-Diaminopimelate | EC 5.1.1.7; dG'0 -0.4 +/- 0.0 kcal/mol (openTECR)
6. rxn00313 | meso-2,6-diaminoheptanedioate carboxy-lyase (L-lysine-forming) | H+ + meso-2,6-Diaminopimelate => CO2 + L-Lysine | EC 4.1.1.20
7. rxn03031 | Succinyl-CoA:2,3,4,5-tetrahydropyridine-2,6-dicarboxylate N-succinyltransferase | H2O + Succinyl-CoA + tetrahydrodipicolinate <=> CoA + N-Succinyl-L-2-amino-6-oxopimelate | EC 2.3.1.117
8. rxn03087 | N-Succinyl-L-2,6-diaminoheptanedioate:2-oxoglutarate amino-transferase | 2-Oxoglutarate + N-Succinyl-L-2,6-diaminopimelate <=> L-Glutamate + N-Succinyl-L-2-amino-6-oxopimelate | EC 2.6.1.17; dG'0 0.1 +/- 0.0 kcal/mol (openTECR)
9. rxn40037 | L-aspartate-4-semialdehyde hydro-lyase [adding pyruvate and cyclizing; (2S,4S)-4-hydroxy-2,3,4,5-tetrahydrodipicolinate-forming] | Pyruvate + L-Aspartate4-semialdehyde => H2O + H+ + (2S,4S)-4-Hydroxy-2,3,4,5-tetrahydrodipicolinate | EC 4.3.3.7
10. rxn44123 | unnamed reaction | H2O + tetrahydrodipicolinate + NAD-P-OR-NOP <=> H+ + (2S,4S)-4-Hydroxy-2,3,4,5-tetrahydrodipicolinate + NADH-P-OR-NOP | EC 1.17.1.8

Classes: L-lysine Biosynthesis; Proteinogenic Amino Acid Biosynthesis; Amino Acid Biosynthesis

Contained in: superpathway of L-lysine, L-threonine and L-methionine biosynthesis I; aspartate superpathway